Enzyme: acs
Species: Escherichia coli
Database: iPTMnet
Note: the organism is that of the substrates

Substrates (acetylation sites) (1):
- acs (acetyl-CoA synthetase (AMP-forming)): K609 (UniProt); PMID 1390767
